alpinetin
Rattus norvegicus, Comparative Toxicogenomics Database, MeSH C436748

Alpinetin results in increased activity of protein:
- Ache (PMID 31034797)

Interactions in context:
- 4-(6-bromo-1,3-benzodioxol-5-yl)-3a,4,5,9b-3H-cyclopenta(c)quinoline inhibits the reaction [alpinetin results in increased activity of ACHE protein] (PMID 31034797)
